Level of organisation: Cellular
Cell type: epithelial cell
Component: process cell death (GO:0008219), object epithelial cell (CL:0000066), action increased
Upstream events: Increased, recruitment of inflammatory cells
Downstream events: Increase, Inflammation; Secondary genotoxicity; Increase, Reactive oxygen species

Name: Increase, Cytotoxicity (epithelial cells)
Key event 780, AOP-Wiki

Part of:
- Epithelial cytotoxicity leading to forestomach tumors (in mouse and rat) (AOP 115, as molecular initiating event)
- Interaction with lung resident cell membrane components leads to lung cancer (AOP 451, as key event)

How it works:
This key event is often associated with gavaged administration.